# estrogen receptor alpha
KEGG ortholog K08550
Symbol: ESR1, NR3A1

Pathways:
  Endocrine resistance (map01522)
  Hormone signaling (map04081)
  map04900 (map04900)
  Estrogen signaling pathway (map04915)
  Prolactin signaling pathway (map04917)
  Thyroid hormone signaling pathway (map04919)
  Endocrine and other factor-regulated calcium reabsorption (map04961)
  Pathways in cancer (map05200)
  Proteoglycans in cancer (map05205)
  Chemical carcinogenesis - receptor activation (map05207)
  Breast cancer (map05224)

Diseases:
  Breast cancer (H00031)
  Myocardial infarction (H01730)
  Estrogen resistance syndrome (H02061)

Functional classification:
  KEGG Orthology (KO) > Brite Hierarchies > Protein families: genetic information processing > Transcription factors
  KEGG Orthology (KO) > Brite Hierarchies > Protein families: signaling and cellular processes > Nuclear receptors
  Transcription factors > Eukaryotic type > Zinc finger > Cys4 estrogen receptor-like
  Nuclear receptors > 3. Estrogen like > 3A. Estrogen receptor

Genes in model organisms:
  Homo sapiens (human): ESR1
  Mus musculus (house mouse): Esr1
  Rattus norvegicus (rat): Esr1
  Danio rerio (zebrafish): esr1

Cross-references:
  GO: 0030284

References:
  Nilsson S and Gustafsson JA. Estrogen receptors: therapies targeted to receptor subtypes. Clin Pharmacol Ther 89:44-55 (2011) doi:10.1038/clpt.2010.226
  Green S et al. Human oestrogen receptor cDNA: sequence, expression and homology to v-erb-A. Nature 320:134-9 (1986) PMID:3754034
